Purine and Pyrimidine Biosynthesis in Escherichia coli str. K-12 substr. W3110
Subsystem of iY75_1357, a genome-scale metabolic model of Escherichia coli str. K-12 substr. W3110. It holds 26 reactions and 22 genes.

- 5-amino-1-(5-phospho-D-ribosyl)imidazole-4-carboxylate <-> 5-phosphoribosyl-5-carboxyaminoimidazole in the cytosol. Phosphoribosylaminoimidazole carboxylase (mutase rxn) (EC 5.4.99.18), encoded by purE.
- L-Aspartate + Carbamoyl phosphate -> N-Carbamoyl-L-aspartate + H+ + Phosphate in the cytosol. Aspartate carbamoyltransferase (EC 2.1.3.2), encoded by (Y7U_RS22070 and Y7U_RS22075) or Y7U_RS22075.
- (S)-Dihydroorotate + H2O <-> N-Carbamoyl-L-aspartate + H+ in the cytosol. Dihydroorotase (EC 3.5.2.3), encoded by Y7U_RS05550.
- H+ + Orotidine 5'-phosphate -> CO2 + UMP in the cytosol. Orotidine-5'-phosphate decarboxylase (EC 4.1.1.23), encoded by Y7U_RS06715.
- Orotidine 5'-phosphate + Diphosphate <-> Orotate + 5-Phospho-alpha-D-ribose 1-diphosphate in the cytosol. Orotate phosphoribosyltransferase (EC 2.4.2.10), encoded by pyrE.
- L-Glutamine + H2O + 5-Phospho-alpha-D-ribose 1-diphosphate -> L-Glutamate + Diphosphate + 5-Phospho-beta-D-ribosylamine in the cytosol. Glutamine phosphoribosyldiphosphate amidotransferase (EC 2.4.2.14), encoded by Y7U_RS12110.
- ATP + Glycine + 5-Phospho-beta-D-ribosylamine <-> ADP + N1-(5-Phospho-D-ribosyl)glycinamide + H+ + Phosphate in the cytosol. Phosphoribosylglycinamide synthase (EC 6.3.4.13), encoded by Y7U_RS17000.
- ATP + Formate + N1-(5-Phospho-D-ribosyl)glycinamide -> ADP + N2-Formyl-N1-(5-phospho-D-ribosyl)glycinamide + H+ + Phosphate in the cytosol. GAR transformylase-T (EC 2.1.2.-), encoded by Y7U_RS09710.
- 10-Formyltetrahydrofolate + N1-(5-Phospho-D-ribosyl)glycinamide <-> N2-Formyl-N1-(5-phospho-D-ribosyl)glycinamide + H+ + 5,6,7,8-Tetrahydrofolate in the cytosol. Phosphoribosylglycinamide formyltransferase (EC 2.1.2.2), encoded by purN.
- ATP + N2-Formyl-N1-(5-phospho-D-ribosyl)glycinamide + L-Glutamine + H2O -> ADP + 2-(Formamido)-N1-(5-phospho-D-ribosyl)acetamidine + L-Glutamate + H+ + Phosphate in the cytosol. Phosphoribosylformylglycinamidine synthase (EC 6.3.5.3), encoded by Y7U_RS13325.
- ATP + 2-(Formamido)-N1-(5-phospho-D-ribosyl)acetamidine -> ADP + 5-amino-1-(5-phospho-D-ribosyl)imidazole + 2 H+ + Phosphate in the cytosol. Phosphoribosylaminoimidazole synthase (EC 6.3.3.1), encoded by Y7U_RS13030.
- 5-amino-1-(5-phospho-D-ribosyl)imidazole + ATP + Bicarbonate -> 5-phosphoribosyl-5-carboxyaminoimidazole + ADP + H+ + Phosphate in the cytosol. Phosphoribosylaminoimidazole carboxylase (EC 6.3.4.18), encoded by Y7U_RS02675.
- 10-Formyltetrahydrofolate + 5-Amino-1-(5-Phospho-D-ribosyl)imidazole-4-carboxamide <-> 5-Formamido-1-(5-phospho-D-ribosyl)imidazole-4-carboxamide + 5,6,7,8-Tetrahydrofolate in the cytosol. Phosphoribosylaminoimidazolecarboxamide formyltransferase (EC 2.1.2.3), encoded by purH.
- H2O + IMP <-> 5-Formamido-1-(5-phospho-D-ribosyl)imidazole-4-carboxamide in the cytosol. IMP cyclohydrolase (EC 2.1.2.3, 3.5.4.10), encoded by purH.
- 5-amino-1-(5-phospho-D-ribosyl)imidazole-4-carboxylate + L-Aspartate + ATP -> (S)-2-[5-Amino-1-(5-phospho-D-ribosyl)imidazole-4-carboxamido]succinate + ADP + H+ + Phosphate in the cytosol. Phosphoribosylaminoimidazolesuccinocarboxamide synthase (EC 6.3.2.6), encoded by Y7U_RS12910.
- (S)-2-[5-Amino-1-(5-phospho-D-ribosyl)imidazole-4-carboxamido]succinate <-> 5-Amino-1-(5-Phospho-D-ribosyl)imidazole-4-carboxamide + Fumarate in the cytosol. Adenylosuccinate lyase (EC 4.3.2.2), encoded by Y7U_RS05900.
- N6-(1,2-Dicarboxyethyl)-AMP <-> AMP + Fumarate in the cytosol. Adenylsuccinate lyase (EC 4.3.2.2), encoded by Y7U_RS05900.
- (S)-Dihydroorotate + Fumarate -> Orotate + Succinate in the cytosol. Fumarate dependent DHORD (EC 1.3.98.1), no gene assigned.
- 5-amino-1-(5-phospho-D-ribosyl)imidazole-4-carboxylate + L-Aspartate + ATP <-> (S)-2-[5-Amino-1-(5-phospho-D-ribosyl)imidazole-4-carboxamido]succinate + ADP + H+ + Phosphate in the cytosol. Phosphoribosylaminoimidazolesuccinocarboxamide synthase (EC 6.3.2.6), encoded by Y7U_RS12910.
- ATP + L-Glutamine + H2O + UTP -> ADP + CTP + L-Glutamate + 2 H+ + Phosphate in the cytosol. CTP synthase (glutamine) (EC 6.3.4.2), encoded by pyrG.
- (S)-Dihydroorotate + Ubiquinone-8 -> Orotate + Ubiquinol-8 in the cytosol. Dihydoorotic acid dehydrogenase (quinone8), encoded by Y7U_RS04905.
- (S)-Dihydroorotate + Menaquinone 8 -> Menaquinol 8 + Orotate in the cytosol. Dihydroorotic acid (menaquinone-8), encoded by Y7U_RS04905.
- L-Aspartate + GTP + IMP -> N6-(1,2-Dicarboxyethyl)-AMP + GDP + 2 H+ + Phosphate in the cytosol. Adenylosuccinate synthase (EC 6.3.4.4), encoded by Y7U_RS21735.
- GMP + 2 H+ + NADPH -> IMP + NADP+ + Ammonium in the cytosol. GMP reductase (EC 1.7.1.7), encoded by Y7U_RS00530.
- H2O + IMP + NAD+ -> H+ + NADH + Xanthosine 5'-phosphate in the cytosol. IMP dehydrogenase (EC 1.1.1.205), encoded by Y7U_RS13080.
- ATP + L-Glutamine + H2O + Xanthosine 5'-phosphate -> AMP + L-Glutamate + GMP + 2 H+ + Diphosphate in the cytosol. GMP synthase (EC 6.3.5.2), encoded by guaA.